Regulon: Glycine regulon
Species: Mesorhizobium sp. BNC1
Database: RegPrecise 3
Biological process: Glycine metabolism
Effector: Glycine
Regulator family: RF00504
Regulog: Glycine - Rhizobiales
Regulator type: RNA regulatory element
Size: 5 genes in 2 operons
Method: comparative genomics reconstruction; positions are relative to the first gene's start codon

Regulated operons:
- Meso_4248-serCA. Element: AACTGGTTGCGGGAG... at -242 (score 54.8); GGCGACACTCTGGAA... at -158 (score 45.5). Genes: Meso_4248: hypothetical protein; serCA (Meso_4249): Phosphoserine aminotransferase (EC 2.6.1.52) / D-3-phosphoglycerate dehydrogenase (EC 1.1.1.95).
- gcvT-gcvH-gcvP. Element: CTGCCCGTCCGTGGG... at -232 (score 53); GGTTAGACACTCTGG... at -149 (score 48.7). Genes: gcvT (Meso_1018): Aminomethyltransferase (glycine cleavage system T protein) (EC 2.1.2.10); gcvH (Meso_1017): Glycine cleavage system H protein; gcvP (Meso_1016): Glycine dehydrogenase [decarboxylating] (glycine cleavage system P1 protein) (EC 1.4.4.2) / Glycine dehydrogenase [decarboxylating] (glycine cleavage system P2 protein) (EC 1.4.4.2).
